(+)-Germacrene A
KEGG compound C16141
Also called: (+)-(R)-Germacrene A

[Properties]
Formula: C15H24
Exact mass: 204.1878
Mol weight: 204.35

[Reactions]
trans,trans-Farnesyl diphosphate <=> (+)-Germacrene A + Diphosphate (R07649, EC 4.2.3.23)
(+)-Germacrene A + [Reduced NADPH---hemoprotein reductase] + Oxygen <=> Germacra-1(10),4,11(13)-trien-12-ol + [Oxidized NADPH---hemoprotein reductase] + H2O (R09549, EC 1.14.14.95, 1.14.13.123)
(+)-Germacrene A + 3 [Reduced NADPH---hemoprotein reductase] + 3 Oxygen <=> Germacrene A acid + 3 [Oxidized NADPH---hemoprotein reductase] + 4 H2O (R12128, EC 1.14.14.95)

[Pathways]
Sesquiterpenoid and triterpenoid biosynthesis (map00909)
Biosynthesis of terpenoids and steroids (map01062)
Biosynthesis of secondary metabolites (map01110)

[Classification]
Lipids > PR  Prenol lipids > PR01 Isoprenoids > PR0103 C15 isoprenoids (sesquiterpenes) > PR010309 Germacrane sesquiterpenoids
Phytochemical compounds > Terpenoids > Sesquiterpenoids (C15) > Germacrenes
Secondary metabolites in pathway maps [br08011.html] > Biosynthetic pathways and modules of secondary metabolites

[Cross-references]
CAS: 28028-64-0
PubChem: 47205451
LIPIDMAPS: LMPR0103090001
KNApSAcK: C00036308
NIKKAJI: J1.049.582B
